# Complement component 3f
KEGG compound C22534
Also called: C3f

Properties:
- Sequence: Ser Ser Lys Ile Thr His Arg Ile His Trp Glu Ser Ala Ser Leu Leu Arg
- Type: Peptide
- Organism: Homo sapiens

Pathways:
- Complement and coagulation cascades (map04610)

Cross-references:
- PubChem: 497619893
